E3 ubiquitin-protein ligase AMFR (gene AMFR, UniProt Q9UKV5, HMDBP09276, locus 16q21); also called AMF receptor, isoform 2, Autocrine motility factor receptor, isoform 2, RING finger protein 45, gp78

Organism: Homo sapiens
Type: enzyme
EC: 2.3.2.36
Location: Endoplasmic reticulum membrane; Multi-pass membrane protein
General function: Involved in protein binding
Specific function: E3 ubiquitin-protein ligase which can target both itself and other proteins including CD3D and APOB for proteasomal degradation. Mediates polyubiquitination of CYP3A4. Specific receptor for the autocrine motility factor. Mediates tumor invasion and metastasis. Component of a complex required to couple deglycosylation and proteasome-mediated degradation of misfolded proteins in the endoplasmic reticulun that are retrotranslocated in the cytosol. Promotes ubiquitination of misfolded proteins such as mutant CFTR; proposed to mediate sequential ubiquitination by recognizing already ubiquitin-conjugated substrates and to cooperate with E3 ubiquitin-protein ligase RNF5
Domains: zf-C3HC4 (PF00097), CUE (PF02845)

Associated metabolites:
Adenosine monophosphate; Pyrophosphate; Adenosine triphosphate; Phosphate

Gene Ontology:
Function: cation binding; protein binding; zinc ion binding; transition metal ion binding; ion binding; binding; metal ion binding

References:
PMID 15489334, PMID 18669648, PMID 19690332, PMID 16959974, PMID 19103148, PMID 10456327, PMID 11724934, PMID 12670940, PMID 16186510